Complex: High-throughput cluster 217
Organism: Saccharomyces cerevisiae S288C
Source: YHTP2008, clusters from affinity purification and mass spectrometry

Subunits:
1. SSL2
2. YOR352W